L-isoleucine biosynthesis in Bacillus cereus (strain AH820)

Class: Amino-acid biosynthesis

Sub-pathway: L-isoleucine from 2-oxobutanoate
Step 3 of 4: Dihydroxy-acid dehydratase, gene ilvD (BCAH820_1891), UniProt B7JJG8, EC 4.2.1.9
  (2R)-2,3-dihydroxy-3-methylbutanoate => 3-methyl-2-oxobutanoate + H2O [RHEA:24809]
  (2R,3R)-2,3-dihydroxy-3-methylpentanoate => (S)-3-methyl-2-oxopentanoate + H2O [RHEA:27694]
  Cofactors: [2Fe-2S] cluster, Mg(2+)
  Evidence for the pathway: by sequence model
